T-box(Phe) - Clostridiaceae
Clostridiaceae, RegPrecise 3

Biological process: Amino acid metabolism
Effector: Phe-tRNA
Regulator family: RF00230
Regulator type: RNA regulatory element
Genomes: Clostridium beijerincki NCIMB 8052 (2 genes); Clostridium perfringens ATCC 13124 (2 genes); Clostridium tetani E88 (3 genes); Clostridium acetobutylicum ATCC 824 (2 genes); Clostridium difficile 630 (2 genes); Clostridium sp. OhILAs (2 genes); Clostridium phytofermentans ISDg (2 genes); Clostridium novyi NT (2 genes); Clostridium cellulolyticum H10 (2 genes); Clostridium scindens ATCC 35704 (2 genes); Clostridium sp. SS2/1 (2 genes); Clostridium bolteae ATCC BAA-613 (2 genes); Clostridium botulinum A str. ATCC 3502 (2 genes); Clostridium leptum DSM 753 (2 genes); Clostridium kluyveri DSM 555 (2 genes); Clostridium bartlettii DSM 16795 (2 genes); Clostridium butyricum 5521 (2 genes); Clostridium nexile DSM 1787 (2 genes); Clostridium hiranonis DSM 13275 (2 genes); Clostridium sp. L2-50 (2 genes)

Regulated gene orthologs, most conserved first:
- pheS (Phenylalanyl-tRNA synthetase alpha chain (EC 6.1.1.20)): 20 of 20 genomes (Cbei_1573, CPF_2140, CTC02278, CAC2357, CD0699, Clos_1972, null, NT01CX_1767, Ccel_1442, CLOSCI_03569, CLOSS21_00170, CLOBOL_02009, CBO3131, CLOLEP_02088, CKL_3192, CLOBAR_01296, CBY_3151, CLONEX_03195, CLOHIR_01898, CLOL250_00565)
- pheT (Phenylalanyl-tRNA synthetase beta chain (EC 6.1.1.20)): 20 of 20 genomes (Cbei_1574, CPF_2139, CTC02277, CAC2356, CD0700, Clos_1971, null, NT01CX_1768, Ccel_1443, CLOSCI_03570, CLOSS21_00171, CLOBOL_02008, CBO3130, CLOLEP_02087, CKL_3191, CLOBAR_01295, CBY_3152, CLONEX_03194, CLOHIR_01899, CLOL250_00566)
- brnQ1 (branched-chain amino acid transport system II carrier protein): 1 of 20 genomes (CTC00787)
